Metagenomic insights reveal Beta-glucosidase-producing lactic acid bacteria from Miyamikhri with taxiphyllin degradation potential
Metagenomic insights reveal β-glucosidase-producing lactic acid bacteria from Miyamikhri with taxiphyllin degradation potential. Rohit Das, et al. Sci Rep. 2026;16(NA). PMC13125572, F4

Gene annotation of highly correlated level 3-superpathway annoted genes related to (a) Dopaminergic synapse (b) Glycerolipid metabolism (c) Cyanoamino acid metabolism mapped against KEGG pathway
